Organism: Arabidopsis thaliana
Source: PlantGSEA

Genes (26):
- AT5G38010 (UDP-Glycosyltransferase superfamily protein)
- UGT73C2 (UDP-glucosyl transferase 73C2)
- UGT73C7 (UDP-glucosyl transferase 73C7)
- AT2G36970 (UDP-Glycosyltransferase superfamily protein)
- AT5G37950 (UDP-Glycosyltransferase superfamily protein)
- AT1G10400 (UDP-Glycosyltransferase superfamily protein)
- AT5G65550 (UDP-Glycosyltransferase superfamily protein)
- UGT85A5 (UDP-glucosyl transferase 85A5)
- UGT85A2 (UDP-glucosyl transferase 85A2)
- AT2G36780 (UDP-Glycosyltransferase superfamily protein)
- AT3G22250 (UDP-Glycosyltransferase superfamily protein)
- UGT76C2 (UDP-glucosyl transferase 76C2)
- UGT73D1 (UDP-glucosyl transferase 73D1)
- AT2G36770 (UDP-Glycosyltransferase superfamily protein)
- UGT85A7 (UDP-glucosyl transferase 85A7)
- UGT85A4 (UDP-glucosyl transferase 85A4)
- AT5G12890 (UDP-Glycosyltransferase superfamily protein)
- UGT85A3 (UDP-glucosyl transferase 85A3)
- AT2G28080 (UDP-Glycosyltransferase superfamily protein)
- UGT85A1 (UDP-Glycosyltransferase superfamily protein)
- UGT73C6 (UDP-glucosyl transferase 73C6)
- UGT76C1 (UDP-glucosyl transferase 76C1)
- DOGT1 (don-glucosyltransferase 1)
- UGT76E12 (UDP-glucosyl transferase 76E12)
- UGT87A2 (UDP-Glycosyltransferase superfamily protein)
- UGT73C1 (UDP-glucosyl transferase 73C1)

Gene list: CYTOKININS-O-GLUCOSIDE_BIOSYNTHESIS
cytokinins-O-glucoside biosynthesis
Collection: other
